RHEA:81743: octacosanoyl-CoA + 2 NADPH + 2 H(+) = octacosan-1-ol + 2 NADP(+) + CoA

Left side:
- octacosanoyl-CoA [montanoyl-CoA(4−)]: CHEBI:74141; formula C49H86N7O17P3S, charge -4; SMILES CCCCCCCCCCCCCCCCCCCCCCCCCCCC(=O)SCCNC(=O)CCNC(=O)[C@H](O)C(C)(C)COP(=O)([O-])OP(=O)([O-])OC[C@H]1O[C@@H](n2cnc3c(N)ncnc32)[C@H](O)[C@@H]1OP(=O)([O-])[O-]
- 2 x NADPH [NADPH(4−)]: CHEBI:57783; formula C21H26N7O17P3, charge -4; SMILES NC(=O)C1=CN([C@@H]2O[C@H](COP(=O)([O-])OP(=O)([O-])OC[C@H]3O[C@@H](n4cnc5c(N)ncnc54)[C@H](OP(=O)([O-])[O-])[C@@H]3O)[C@@H](O)[C@H]2O)C=CC1
- 2 x H(+) [hydron]: CHEBI:15378; formula H, charge 1; SMILES [H+]
Right side:
- octacosan-1-ol: CHEBI:28243; formula C28H58O, charge 0; SMILES CCCCCCCCCCCCCCCCCCCCCCCCCCCCO
- CoA [coenzyme A(4−)]: CHEBI:57287; formula C21H32N7O16P3S, charge -4; SMILES CC(C)(COP(=O)([O-])OP(=O)([O-])OC[C@H]1O[C@@H](n2cnc3c(N)ncnc32)[C@H](O)[C@@H]1OP(=O)([O-])[O-])[C@@H](O)C(=O)NCCC(=O)NCCS
- 2 x NADP(+) [NADP(3−)]: CHEBI:58349; formula C21H25N7O17P3, charge -3; SMILES NC(=O)c1ccc[n+]([C@@H]2O[C@H](COP(=O)([O-])OP(=O)([O-])OC[C@H]3O[C@@H](n4cnc5c(N)ncnc54)[C@H](OP(=O)([O-])[O-])[C@@H]3O)[C@@H](O)[C@H]2O)c1
Reaction SMILES (left to right): CCCCCCCCCCCCCCCCCCCCCCCCCCCC(=O)SCCNC(=O)CCNC(=O)[C@H](O)C(C)(C)COP(=O)([O-])OP(=O)([O-])OC[C@H]1O[C@@H](N2C=NC3=C2N=CN=C3N)[C@H](O)[C@@H]1OP(=O)([O-])[O-].NC(=O)C1=CN([C@@H]2O[C@H](COP(=O)([O-])OP(=O)([O-])OC[C@H]3O[C@@H](N4C=NC5=C4N=CN=C5N)[C@H](OP(=O)([O-])[O-])[C@@H]3O)[C@@H](O)[C@H]2O)C=CC1.NC(=O)C1=CN([C@@H]2O[C@H](COP(=O)([O-])OP(=O)([O-])OC[C@H]3O[C@@H](N4C=NC5=C4N=CN=C5N)[C@H](OP(=O)([O-])[O-])[C@@H]3O)[C@@H](O)[C@H]2O)C=CC1.[H+].[H+]>>CCCCCCCCCCCCCCCCCCCCCCCCCCCCO.NC(=O)C1=CC=C[N+]([C@@H]2O[C@H](COP(=O)([O-])OP(=O)([O-])OC[C@H]3O[C@@H](N4C=NC5=C4N=CN=C5N)[C@H](OP(=O)([O-])[O-])[C@@H]3O)[C@@H](O)[C@H]2O)=C1.NC(=O)C1=CC=C[N+]([C@@H]2O[C@H](COP(=O)([O-])OP(=O)([O-])OC[C@H]3O[C@@H](N4C=NC5=C4N=CN=C5N)[C@H](OP(=O)([O-])[O-])[C@@H]3O)[C@@H](O)[C@H]2O)=C1.CC(C)(COP(=O)([O-])OP(=O)([O-])OC[C@H]1O[C@@H](N2C=NC3=C2N=CN=C3N)[C@H](O)[C@@H]1OP(=O)([O-])[O-])[C@@H](O)C(=O)NCCC(=O)NCCS
Status: approved, chemically balanced.
Specific form of: an ultra-long-chain fatty acyl-CoA + 2 NADPH + 2 H(+) = an ultra long-chain primary fatty alcohol + 2 NADP(+) + CoA (RHEA:81755)

Enzymes curated in Swiss-Prot (3 proteins, 3 organisms):
- Homo sapiens (Human): FAR2, Fatty acyl-CoA reductase 2 (Q96K12; physiological direction left-to-right; experimental; PMID:35238077)
- Bos taurus (Bovine): FAR2, Fatty acyl-CoA reductase 2 (Q0P5J1; physiological direction left-to-right; by similarity)
- Mus musculus (Mouse): Far2, Fatty acyl-CoA reductase 2 (Q7TNT2; physiological direction left-to-right; curator inference; PMID:35238077)

Literature: PMID:35238077
